Organism: Bifidobacteriaceae
Source: RegPrecise 3
Regulator type: Transcription factor
Genomes: Bifidobacterium adolescentis ATCC 15703 (1 genes); Bifidobacterium dentium Bd1 (1 genes); Bifidobacterium animalis subsp. lactis AD011 (2 genes)
Most common sites: ATCTAATGTTTATTAGGT, ATCTAATACTTGTTAGAT, TTCTAATGGATGTTAGAT, ATCTAATAACCGTTAGAT, AACTACCACCTAATAGTT, ATCTACCATAAAGTAGAT

Regulated gene orthologs, most conserved first:
- bga (Beta-galactosidase (EC 3.2.1.23)): 3 of 3 genomes (BAD_1211, BDP_1683, BLA_0044)
- bgaT (Predicted beta-galactoside permease, MFS family): 1 of 3 genomes (BLA_0045)

Regulog: BgrT3 - Bifidobacteriaceae
Biological process: Galactosides utilization
Regulator family: TetR
